RHEA:80115: 4-hydroxylamino-2,6-dinitrotoluene + 2 NADPH + 2 H(+) = 2,4-dihydroxylamino-6-nitrotoluene + 2 NADP(+) + H2O

Participants:
- 4-hydroxylamino-2,6-dinitrotoluene: CHEBI:20408; formula C7H7N3O5, charge 0; SMILES Cc1c([N+](=O)[O-])cc(NO)cc1[N+](=O)[O-]
- 2 x NADPH [NADPH(4−)]: CHEBI:57783; formula C21H26N7O17P3, charge -4; SMILES NC(=O)C1=CN([C@@H]2O[C@H](COP(=O)([O-])OP(=O)([O-])OC[C@H]3O[C@@H](n4cnc5c(N)ncnc54)[C@H](OP(=O)([O-])[O-])[C@@H]3O)[C@@H](O)[C@H]2O)C=CC1
- 2 x H(+) [hydron]: CHEBI:15378; formula H, charge 1; SMILES [H+]
- 2,4-dihydroxylamino-6-nitrotoluene: CHEBI:19357; formula C7H9N3O4, charge 0; SMILES Cc1c(NO)cc(NO)cc1[N+](=O)[O-]
- H2O [water]: CHEBI:15377; formula H2O, charge 0; SMILES O
- 2 x NADP(+) [NADP(3−)]: CHEBI:58349; formula C21H25N7O17P3, charge -3; SMILES NC(=O)c1ccc[n+]([C@@H]2O[C@H](COP(=O)([O-])OP(=O)([O-])OC[C@H]3O[C@@H](n4cnc5c(N)ncnc54)[C@H](OP(=O)([O-])[O-])[C@@H]3O)[C@@H](O)[C@H]2O)c1
Reaction SMILES (left to right): CC1=C([N+](=O)[O-])C=C(NO)C=C1[N+](=O)[O-].NC(=O)C1=CN([C@@H]2O[C@H](COP(=O)([O-])OP(=O)([O-])OC[C@H]3O[C@@H](N4C=NC5=C4N=CN=C5N)[C@H](OP(=O)([O-])[O-])[C@@H]3O)[C@@H](O)[C@H]2O)C=CC1.NC(=O)C1=CN([C@@H]2O[C@H](COP(=O)([O-])OP(=O)([O-])OC[C@H]3O[C@@H](N4C=NC5=C4N=CN=C5N)[C@H](OP(=O)([O-])[O-])[C@@H]3O)[C@@H](O)[C@H]2O)C=CC1.[H+].[H+]>>CC1=C([N+](=O)[O-])C=C(NO)C=C1NO.NC(=O)C1=CC=C[N+]([C@@H]2O[C@H](COP(=O)([O-])OP(=O)([O-])OC[C@H]3O[C@@H](N4C=NC5=C4N=CN=C5N)[C@H](OP(=O)([O-])[O-])[C@@H]3O)[C@@H](O)[C@H]2O)=C1.NC(=O)C1=CC=C[N+]([C@@H]2O[C@H](COP(=O)([O-])OP(=O)([O-])OC[C@H]3O[C@@H](N4C=NC5=C4N=CN=C5N)[C@H](OP(=O)([O-])[O-])[C@@H]3O)[C@@H](O)[C@H]2O)=C1.[H]O[H]
Status: approved, chemically balanced.
Cross-references: KEGG R08015

Literature: PMID:16535610
